Pathway: L-leucine biosynthesis
Organism: Colwellia psychrerythraea (strain 34H / ATCC BAA-681) (Vibrio psychroerythus)

Class: Amino-acid biosynthesis

Sub-pathway: L-leucine from 3-methyl-2-oxobutanoate
Step 2 of 4: 3-isopropylmalate dehydratase large subunit, gene leuC (CPS_4210), UniProt Q47WG2, EC 4.2.1.33
  (2R,3S)-3-isopropylmalate = (2S)-2-isopropylmalate [RHEA:32287]
  Cofactors: [4Fe-4S] cluster
  Evidence for the pathway: by sequence model
Step 2 of 4: 3-isopropylmalate dehydratase small subunit, gene leuD (CPS_4211), UniProt Q47WG1, EC 4.2.1.33
  (2R,3S)-3-isopropylmalate = (2S)-2-isopropylmalate [RHEA:32287]
  Evidence for the pathway: by sequence model
Step 3 of 4: 3-isopropylmalate dehydrogenase, gene leuB (CPS_4209), UniProt Q47WG3, EC 1.1.1.85
  (2R,3S)-3-isopropylmalate + NAD(+) = 4-methyl-2-oxopentanoate + CO2 + NADH [RHEA:32271]
  Cofactors: Mg(2+), Mn(2+)
  Location: Cytoplasm
  Evidence for the pathway: by sequence model
